Reaction: a 1,2-diacyl-sn-glycerol (MNXM1108364) + 6-sulfo-alpha-D-quinovose (MNXM1372425) = a 6-sulfo-alpha-D-quinovosyldiacylglycerol (MNXM727051) + H2O (WATER)
Mass and charge balanced.
Compounds:
- a 1,2-diacyl-sn-glycerol (MNXM1108364; chebi:17815), C5H6O5*2, charge 0, SMILES [*]C(=O)OC[C@H](CO)OC([*])=O
- 6-sulfo-alpha-D-quinovose (MNXM1372425; chebi:142956), C6H11O8S, charge -1, SMILES O=S(=O)([O-])C[C@H]1O[C@H](O)[C@H](O)[C@@H](O)[C@@H]1O
- a 6-sulfo-alpha-D-quinovosyldiacylglycerol (MNXM727051; chebi:131487), C11H15O12S*2, charge -1, SMILES [*]C(=O)OC[C@H](CO[C@H]1O[C@H](CS(=O)(=O)[O-])[C@@H](O)[C@H](O)[C@H]1O)OC([*])=O
- H2O (WATER; mnx:WATER), H2O, charge 0, SMILES [H]O[H]

The same reaction in each source database:
- Rhea: a 6-sulfo-alpha-D-quinovosyldiacylglycerol + H2O = 6-sulfo-alpha-D-quinovose + a 1,2-diacyl-sn-glycerol

Names: sulfoquinovosidase
EC numbers: 3.2.1.199 (sulfoquinovosidase)
Source identifiers: Rhea 49452
MetaNetX MNXR169372
